# ABCB5
Organism: Homo sapiens
Identifier: Q2M3G0
Protein name: ATP-binding cassette sub-family B member 5

Regulation collected from pathway and interaction resources:
1. PPARA (Peroxisome proliferator-activated receptor alpha) induces transcription of ABCB5 [ExTRI, NTNU.Curated; PMID 24122873]

Intercellular roles and location: cell surface, plasma membrane, receptor, transmembrane, transporter